pinosylvin metabolism

Organisms with evidence: Psilotum nudum, Pinus densiflora, Pinus strobus, Pinus sylvestris
Source: PlantCyc 17.0

Identifier: PWY-5045
Pathway class: Stilbene Phytoalexin Biosynthesis; Stilbene Biosynthesis; Metabolic Clusters
Linked pathways: (E)-cinnamoyl-CoA -> salicylate biosynthesis III
Expected taxonomic range: Coniferophyta
References: PMID 10080690, 1451785, 14714142, 2033084, 8083886, 7713888, 11880657, 11762173, 1536925, 1426272, 7698342, 11027734, 11202436

Summary:
General background: Pinosylvin (3,5-dihydroxystilbene) is found predominantly as a constituent in the heartwood of trees but is also formed in response to biotic stress in young tree seedlings, thus considered as a phytoalexin. Unlike other related hydroxystilbenes such as resveratrol (resveratrol biosynthesis) pinosylvin lacks a hydroxyl group in ring B and originates by condensation of 3 malonyl-CoA and cinnamoyl-CoA instead of p-coumaroyl-CoA [PMID 10080690]. Beside pinosylvin (PS), pinosylvin monomethylether (PSM) is another major stilbene that has been found in heartwood of trees being considered as constitutive protectant preventing the decay of wood by microorganisms. Both compounds are rapidly induced upon biotic stress, e.g. caused by the fungus Botrytis cinerea the pathogen of the gray-mold rot [PMID 1451785] or abiotic stress such as exposure to ozone [PMID 11027734] or UV. It has been demonstrated that pinosylvin and its monomethylether is much more effective to prevent the growth of most wood-rotting fungi than the also tested resveratrol [PMID 14714142]. The enzyme, stilbene synthase (STS), catalyzing the formation of pinosylvin belongs to the plant specific polyketide synthases (PKS) and is closely related to the chalcone synthase(s) (CHS) [PMID 2033084] [PMID 8083886]. Stilbene synthases (STS) are homodimeric, plant-specific polyketide synthases occurring in widely unrelated plants. Stilbene synthases function as unimodular PKS's with a single active site and each subunit of the protein is able to synthesize the end products but with lower efficiency and product specificity [PMID 7713888] [PMID 11880657]. Stilbene synthases have been found to represent a small multigene family in plants where the several members are differentially expressed in response to exogenous stimuli. This applies even to the most primitive vascular plant, i.e. Psilotum nudum [PMID 11762173] which contain a family of four CHS/STS synthases. The most receptive element to stress seems to correspond to only one sort of stilbene synthase [PMID 1451785] [PMID 10080690] in pine seedlings indicating a functional ranking among the STS's responsible for pinosylvin formation in heartwood and upon stress. About the pathway: The stilbene synthase specific for the catalyzation of pinosylvin not only accepts cinnamoyl-CoA but also its dihydro-isomer phenylpropionyl-CoA (dihydrocinnamoyl-CoA) forming dihydropinosylvin. However, this kind of reaction does not require a different enzyme (dihydropinosylvin synthase) as previously thought [PMID 1536925] but merely reflects the broader substrate acceptance of the pinosylvin-forming stilbene synthases [PMID 1426272] where some members of this family express a higher affinity towards phenylpropionyl-CoA than others. The product specificity and enzyme activity of different STS's can be influenced by a single amino acid exchange in the protein sequence [PMID 7698342]. The other enzyme of the pathway, pinosylvin methyltransferase (PMT) has been purified and sequenced. The PMT like the STS is induced in the sapwood, phloem, and needles of conifers as a response to wounding, fungal attack [PMID 11027734] or chemical stress such as ozone or sulphur dioxide with pinosylvin and pinosylvin monomethylester accumulating in those tissues. The experimental data so far indicate a transcriptional induction of ozone-induced stilbene biosynthesis where the sequence of polyketide synthesis (pinosylvin) and O-methylation (pinosylvin monomethylether) is triggered upon stress [PMID 11202436]. As for the STS's the pinosylvin methyltransferase (PMS) represents a small multigene family in pine species where various members might be differentially regulated upon environmental signals [PMID 11027734].

Reaction steps:
1. 3-phenylpropanoate + ATP + coenzyme A => 3-phenylpropanoyl-CoA + AMP + pyrophosphate (EC 6.2.1; R241-RXN)
   no enzyme is linked to this step in the database
2. H+ + 3-phenylpropanoyl-CoA + malonyl-CoA => CO2 + dihydropinosylvin + coenzyme A (RXN-7611)
   enzyme: stilbene synthase [Pinus sylvestris], gene not recorded
   enzyme: stilbene synthase [Pinus strobus], gene not recorded
3. H+ + (E)-cinnamoyl-CoA + malonyl-CoA => CO2 + pinosylvin + coenzyme A (EC 2.3.1.146; PINOSYLVIN-SYNTHASE-RXN)
   enzyme: stilbene synthase [Pinus strobus], gene not recorded
   enzyme: stilbene synthase [Pinus densiflora], encoded by G-9119, G-9121
   enzyme: stilbene synthase [Pinus sylvestris], gene not recorded
   enzyme: stilbene synthase [Psilotum nudum], gene not recorded
4. S-adenosyl-L-methionine + pinosylvin => H+ + pinosylvin monomethylether + S-adenosyl-L-homocysteine (RXN-7612)
   enzyme: pinosylvin-3-O-methyltransferase [Pinus sylvestris], gene not recorded

Genes (2): G-9119, G-9121
